TRAPPC4 (trafficking protein particle complex 4)
Signalling relations curated in SPIKE. Organism: Homo sapiens.

Interacts with: PRSS23 (IP) [PMID 16169070]; TRAPPC6A (Y2H) [PMID 17145710]